Pathway: L-histidine biosynthesis
Organism: Pelagibacter ubique (strain HTCC1062)

Class: Amino-acid biosynthesis

Sub-pathway: L-histidine from 5-phospho-alpha-D-ribose 1-diphosphate
Step 4 of 9: 1-(5-phosphoribosyl)-5-[(5-phosphoribosylamino)methylideneamino] imidazole-4-carboxamide isomerase, gene hisA (SAR11_0330), UniProt Q4FNT6, EC 5.3.1.16
  1-(5-phospho-beta-D-ribosyl)-5-[(5-phospho-beta-D-ribosylamino)methylideneamino]imidazole-4-carboxamide = 5-[(5-phospho-1-deoxy-D-ribulos-1-ylimino)methylamino]-1-(5-phospho-beta-D-ribosyl)imidazole-4-carboxamide [RHEA:15469]
  Location: Cytoplasm
  Evidence for the pathway: by sequence model
Step 5 of 9: Imidazole glycerol phosphate synthase subunit HisF, gene hisF (SAR11_0329), UniProt Q4FNT7, EC 4.3.2.10
  5-[(5-phospho-1-deoxy-D-ribulos-1-ylimino)methylamino]-1-(5-phospho-beta-D-ribosyl)imidazole-4-carboxamide + L-glutamine = D-erythro-1-(imidazol-4-yl)glycerol 3-phosphate + 5-amino-1-(5-phospho-beta-D-ribosyl)imidazole-4-carboxamide + L-glutamate + H(+) [RHEA:24793]
  Location: Cytoplasm
  Evidence for the pathway: by sequence model
Step 5 of 9: Imidazole glycerol phosphate synthase subunit HisH, gene hisH (SAR11_0331), UniProt Q4FNT5, EC 4.3.2.10, 3.5.1.2
  5-[(5-phospho-1-deoxy-D-ribulos-1-ylimino)methylamino]-1-(5-phospho-beta-D-ribosyl)imidazole-4-carboxamide + L-glutamine = D-erythro-1-(imidazol-4-yl)glycerol 3-phosphate + 5-amino-1-(5-phospho-beta-D-ribosyl)imidazole-4-carboxamide + L-glutamate + H(+) [RHEA:24793]
  L-glutamine + H2O = L-glutamate + NH4(+) [RHEA:15889]
  Location: Cytoplasm
  Evidence for the pathway: by sequence model
Step 6 of 9: Imidazoleglycerol-phosphate dehydratase, gene hisB (SAR11_0332), UniProt Q4FNT4, EC 4.2.1.19
  D-erythro-1-(imidazol-4-yl)glycerol 3-phosphate = 3-(imidazol-4-yl)-2-oxopropyl phosphate + H2O [RHEA:11040]
  Location: Cytoplasm
  Evidence for the pathway: by sequence model
Step 7 of 9: Histidinol-phosphate aminotransferase, gene hisC (SAR11_0216), UniProt Q4FP52, EC 2.6.1.9
  L-histidinol phosphate + 2-oxoglutarate = 3-(imidazol-4-yl)-2-oxopropyl phosphate + L-glutamate [RHEA:23744]
  Cofactors: pyridoxal 5'-phosphate
  Evidence for the pathway: by sequence model
Step 9 of 9: Histidinol dehydrogenase, gene hisD (SAR11_0475), UniProt Q4FNE2, EC 1.1.1.23
  L-histidinol + 2 NAD(+) + H2O = L-histidine + 2 NADH + 3 H(+) [RHEA:20641]
  Cofactors: Zn(2+)
  Evidence for the pathway: by sequence model
